Enzyme: 1-phosphatidylinositol 4-kinase
EC 2.7.1.67
Class: Transferases > Transferring phosphorus-containing groups > Phosphotransferases with an alcohol group as acceptor
Systematic name: ATP:1-phosphatidyl-1D-myo-inositol 4-phosphotransferase
Also called: phosphatidylinositol kinase (phosphorylating); phosphatidylinositol 4-kinase; phosphatidylinositol kinase; type II phosphatidylinositol kinase; PI kinase; PI 4-kinase

Reaction
ATP + 1-phosphatidyl-1D-myo-inositol = ADP + 1-phosphatidyl-1D-myo-inositol 4-phosphate

Reactions in KEGG
ATP + 1-Phosphatidyl-D-myo-inositol <=> ADP + 1-Phosphatidyl-1D-myo-inositol 4-phosphate (R03361)

Substrates
ATP; 1-phosphatidyl-1D-myo-inositol

Products
ADP; 1-phosphatidyl-1D-myo-inositol 4-phosphate

Pathways
Inositol phosphate metabolism (map00562)
Metabolic pathways (map01100)

Comment
This reaction is catalysed by at least two different isoforms.

Orthologs
phosphatidylinositol 4-kinase B (PI4KB, K19801): human PI4KB; budding yeast PIK1; Arabidopsis PI-4KBETA2, PI-4KBETA1
phosphatidylinositol 4-kinase type 2 (PI4K2, K13711): human PI4K2B, PI4K2A; budding yeast LSB6
phosphatidylinositol 4-kinase A (PI4KA, K00888): human PI4KA, PI4KB; budding yeast STT4; Arabidopsis ATPI4K_ALPHA, AT1G51040

History
EC 2.7.1.67 created 1972, modified 1982, modified 2002

References
Colodzin M and Kennedy EP. Biosynthesis of diphosphoinositide in brain. J Biol Chem 240:3771-80 (1965) PMID:4284712
Kai M et al. The phosphatidylinositol kinase of rat brain. Biochem J 101:328-37 (1966) PMID:4290722
Walker DH et al. Purification and characterization of a phosphatidylinositol kinase from A431 cells. Biochemistry 27:6504-11 (1988) PMID:2851325
Whitman M et al. Type I phosphatidylinositol kinase makes a novel inositol phospholipid, phosphatidylinositol-3-phosphate. Nature 332:644-6 (1988) PMID:2833705
Barylko B et al. A novel family of phosphatidylinositol 4-kinases conserved from yeast to humans. J Biol Chem 276:7705-8 (2001) PMID:11244087
